superpathway of anthocyanin biosynthesis (from cyanidin and cyanidin 3-O-glucoside)

Organisms with evidence: Rosa hybrid cultivar, Vitis labrusca, Freesia hybrid cultivar, Arabidopsis thaliana, Vitis vinifera, Glandularia x hybrida, Perilla frutescens, Salvia splendens, Ipomoea purpurea, Ipomoea nil
Source: MetaCyc
The source copy stores no step order; order and directions below are inferred from shared metabolites.

Identifier: PWY-5313
Pathway class: Anthocyanin Biosynthesis; Glycosylation
Sub-pathways: rose anthocyanin biosynthesis I (via cyanidin 5-O-beta-D-glucoside)
Linked pathways: cyanidin -> anthocyanin biosynthesis
Expected taxonomic range: Spermatophyta

Steps:
1. UDP-α-D-glucose + cyanidin => H+ + cyanidin 5-O-β-D-glucoside + UDP (EC 2.4.1.-; RXN-8005)
   enzyme: UDP-D-glucose:cyanidin 5-O-β-D-glucosyltransferase, gene not recorded (protein anthocyanidin 5,3-O-glycosyltransferase)
   enzyme: UDP-D-glucose:cyanidin 5-O-beta-D-glucosyltransferase [Rosa hybrid cultivar], encoded by RhGT1
2. UDP-α-D-glucose + cyanidin 5-O-β-D-glucoside => cyanidin 3,5-di-O-β-D-glucoside + UDP (EC 2.4.1.-; RXN-8006)
   enzyme: cyanidin 5,3-O-glycosyltransferase, gene not recorded (protein anthocyanidin 5,3-O-glycosyltransferase)
   enzyme: cyanidin 5,3-O-glycosyltransferase [Rosa hybrid cultivar], encoded by RhGT1
3. UDP-α-D-glucose + cyanidin => cyanidin-3-O-β-D-glucoside + UDP + H+ (EC 2.4.1.115; RXN1F-775)
   enzyme: UDP-glucose:cyanidin 3-O-β-D-glucosyltransferase [Vitis labrusca], encoded by 3GT (A6N928)
   enzyme: cyanidin 3-O-glucosyltransferase [Rosa hybrid cultivar], encoded by 3GT (A0A7Z3), A3GT (A8CDW6)
   enzyme: UDP-glucose:cyanidin 3-O-β-D-glucosyltransferase [Freesia hybrid cultivar], encoded by 3GT1 (E2IQH7)
   enzyme: cyanidin 3-O-glucosyltransferase [Arabidopsis thaliana], encoded by UGT78D2 (At5g17050)
   enzyme: cyanidin 3-O-glucosyltransferase, gene not recorded (protein anthocyanidin 3-O-glucosyltransferase)
   enzyme: UDP-glucose:cyanidin 3-O-β-D-glucosyltransferase, gene not recorded; activated by Al3+; inhibited by Hg2+, Mn2+, p-chloromercuribenzoate
   enzyme: cyanidin 3-O-glucosyltransferase [Vitis vinifera], encoded by pGUT8
4. UDP-α-D-glucose + cyanidin-3-O-β-D-glucoside => cyanidin 3,5-di-O-β-D-glucoside + UDP (EC 2.4.1.298; RXN-8169)
   enzyme: UDP-D-glucose:cyanidin-3-O-β-D-glucoside 5-O-glucosyltransferase, gene not recorded; inhibited by p-chloromercuribenzoate
   enzyme: cyanidin 5-O-glucosyltransferase [Rosa hybrid cultivar], encoded by 5GT (A9ZM30)
   enzyme: UDP-D-glucose:cyanidin-3-O-beta-D-glucoside 5-O-glucosyltransferase [Glandularia x hybrida], encoded by HGT8
   enzyme: UDP-D-glucose:cyanidin-3-O-beta-D-glucoside 5-O-glucosyltransferase [Perilla frutescens], encoded by PF3R4
5. (E)-4-coumaroyl-CoA + cyanidin 3,5-di-O-β-D-glucoside => shisonin + coenzyme A (EC 2.3.1.-; RXN-8170)
   enzyme: 4-coumaroyl-CoA:cyanidin-3,5-diglucoside-6''-O-acyltransferase [Perilla frutescens], encoded by AT208 (Q9MBC1); inhibited by Al3+, N-ethylmaleimide, diethylpyrocarbonate, p-chloromercuribenzoate, Zn2+
   follows step 2
6. (E)-4-coumaroyl-CoA + cyanidin-3-O-β-D-glucoside => cyanidin 3-O-β-D-p-coumaroylglucoside + coenzyme A (EC 2.3.1.215; RXN-8204)
   enzyme: 4-coumaroyl-CoA:cyanidin-3-O-β-D-glucoside-6''-O-acyltransferase [Perilla frutescens], encoded by AT208 (Q9MBC1); inhibited by Zn2+, Al3+, p-chloromercuribenzoate, N-ethylmaleimide, diethylpyrocarbonate
   follows step 3
7. UDP-α-D-glucose + cyanidin 3-O-β-D-p-coumaroylglucoside => shisonin + UDP (EC 2.4.1.-; RXN-8205)
   enzyme: UDP-D-glucose:cyanidin 3-(p-coumaroyl)-glucoside 5-O-glucosyltransferase, gene not recorded; inhibited by p-chloromercuribenzoate
   enzyme: UDP-D-glucose:cyanidin 3-(p-coumaroyl)-glucoside 5-O-glucosyltransferase [Glandularia x hybrida], encoded by HGT8
   enzyme: UDP-D-glucose:cyanidin 3-(p-coumaroyl)-glucoside 5-O-glucosyltransferase [Perilla frutescens], encoded by PF3R4
8. shisonin + malonyl-CoA => malonylshisonin + coenzyme A (EC 2.3.1.172; RXN-8171)
   enzyme: malonyl-CoA:shisonin 6-O-malonyltransferase, gene not recorded (protein anthocyanin 5-O-glucoside-6'''-O-malonyltransferase); activated by diethylpyrocarbonate (allosteric), N-ethylmaleimide (allosteric), acetyl-CoA (allosteric), Hg2+ (allosteric); inhibited by caffeate (competitive), 4-coumarate (competitive), Cu2+
   enzyme: malonyl-CoA:shisonin 6-O-malonyltransferase [Salvia splendens], encoded by Ss5MaT1; located in cytosol
   follows step 5
9. UDP-α-D-glucose + cyanidin-3-O-β-D-glucoside => cyanidin 3-O-sophoroside + UDP (EC 2.4.1.-; RXN-8176)
   enzyme: cyanidin 3-O-glucoside 2''-O-glucosyltransferase, gene not recorded (protein anthocyanidin 3-O-glucoside 2''-O-glucosyltransferase)
   enzyme: cyanidin 3-O-glucoside 2''-O-glucosyltransferase [Ipomoea purpurea], encoded by Ip3GGT
   enzyme: cyanidin 3-O-glucoside 2''-O-glucosyltransferase [Ipomoea nil], encoded by Dusky
   follows step 3

Genes (13): RhGT1, 3GT, 3GT1, UGT78D2, A3GT, pGUT8, 5GT, HGT8, PF3R4, AT208, Ss5MaT1, Ip3GGT, Dusky
